GORAB (Homo sapiens): relations recorded in Comparative Toxicogenomics Database
Pathway Commons computed the links between genes from records about chemicals. Many just mean that two genes share a chemical or a treatment in the cited papers.

GORAB has its state changed by OGA.
GORAB is affected by Copper [PMID 30911355]; N(alpha)-methyl-L-tryptophan [PMID 31054353]; Resveratrol [PMID 23557933]; Salinomycin [PMID 19682730]; aflatoxin B1 [PMID 20106945, 27153756]; benzo[a]pyrene [PMID 21632981]; benzo[a]pyrene diol epoxide I [PMID 20382639]; butanal [PMID 26079696]; chelator [PMID 30911355]; copper(II) sulfate [PMID 19549813]; cyclosporin A [PMID 20106945]; dicrotophos [PMID 28302478]; enzyme inhibitor [PMID 23301498]; methyl methanesulfonate [PMID 23649840]; paracetamol [PMID 21420995, 33387578]; pentanal [PMID 26079696]; sunitinib [PMID 31533062]; tunicamycin [PMID 22378314]; valproic acid [PMID 25979313].